Dieldrin
Drosophila melanogaster, Comparative Toxicogenomics Database, MeSH D004026

Dieldrin affects the activity of protein alternative form:
- Rdl (PMID 24365472)

Interactions in context:
- Dieldrin inhibits the reaction [1-(4-ethynylphenyl)-4-propyl-2,6,7-trioxabicyclo(2.2.2)octane binds to RDL protein] (PMID 7885191)
- RDL gene mutant form results in decreased susceptibility to Dieldrin (PMID 10761585, 8095336, 9014156)
- RDL protein affects the susceptibility to Dieldrin (PMID 1904046)
- RDL protein mutant form results in decreased susceptibility to Dieldrin (PMID 16027231)
